# IL20RB+IL22RA1
Organism: Homo sapiens
Identifier: complex of Q6UXL0_Q8N6P7

Regulation collected from pathway and interaction resources:
- IL20 (Interleukin-20) acts on IL20RB+IL22RA1 [CellChatDB, CellPhoneDB, HPMR, ICELLNET; PMID 11163236, 11564763, 12351624, 12974481, 14580208, 15032600]
- IL24 (Interleukin-24) acts on IL20RB+IL22RA1 [CellChatDB, CellPhoneDB, HPMR, ICELLNET; PMID 11564763, 12974481, 15032600]
- IL22 (Interleukin-22) acts on IL20RB+IL22RA1 [Cellinker; PMID 11035029]

Intercellular roles and location: cell surface, extracellular, plasma membrane, plasma membrane transmembrane, receptor, transmembrane